Apoptosis
Organism: Mus musculus. WikiPathways WP1254.
This pathway was inferred from Homo sapiens pathway WP254 (r95107)] with a 92.0% conversion rate.
Classified as: regulatory pathway

Apoptosis is a distinct form of cell death that is functionally and morphologically different from necrosis. Nuclear chromatin condensation, cytoplasmic shrinking, dilated endoplasmic reticulum, and membrane blebbing characterize apoptosis in general. Mitochondria remain morphologically unchanged. In 1972 Kerr et al introduced the concept of apoptosis as a distinct form of "cell-death", and the mechanisms of various apoptotic pathways are still being revealed today.

Interactions (the order is not curated; it follows the arrows of the diagram):
1. Fasl -> Fas
2. Fas -> Casp8
3. Casp8 -> Bid
4. Casp8 -> Casp3
5. Casp8 -> Casp7
6. Casp8 -> Casp2
7. Bid -> mitochondria
8. Cflar -| (Ripk1, Tradd, Fadd)
9. (Ripk1, Tradd, Fadd) -> CASP10
10. (Ripk1, Tradd, Fadd) -> Casp8
11. CASP10 -> Casp6 (dashed line)
12. Lta -> Tnfrsf21:Tnfrsf1b:Tnfrsf25:Tradd:Tnfrsf10b:Tnfrsf1a complex
13. Tnfrsf21:Tnfrsf1b:Tnfrsf25:Tradd:Tnfrsf10b:Tnfrsf1a complex -> (Ripk1, Tradd, Fadd) (stimulated by (Tnfrsf1a, Cradd))
14. Tnfrsf21:Tnfrsf1b:Tnfrsf25:Tradd:Tnfrsf10b:Tnfrsf1a complex -> (Traf3, Traf1, Traf2)
15. Tnfrsf21:Tnfrsf1b:Tnfrsf25:Tradd:Tnfrsf10b:Tnfrsf1a complex -> Ripk1
16. (Traf3, Traf1, Traf2) -> Map3k1
17. Map3k1 -> Map2k4
18. Map2k4 -> Mapk10
19. Mapk10 -> Jun
20. Ripk1 -> (Rela, Nfkb1)
21. (Rela, Nfkb1) -> Apoptosis
22. (Rela, Nfkb1) -| Apoptosis
23. Tnfsf10 -> Tnfrsf21:Tnfrsf1b:Tnfrsf25:Tradd:Tnfrsf10b:Tnfrsf1a complex
24. Tnf -> Tnfrsf21:Tnfrsf1b:Tnfrsf25:Tradd:Tnfrsf10b:Tnfrsf1a complex
25. Gzmc -> Casp3 (stimulated by Prf1)
26. Casp4 -> Casp3
27. Scaf11 -> Casp1 (dashed line)
28. Scaf11 -> Casp3
29. Casp1 -> Casp3
30. Igf1r -> Pik3r1
31. Pik3r1 -> Akt1
32. Akt1 -> Bad
33. Bak1 -| (Bcl2l2, Bcl2, Bcl2l1, Mcl1)
34. (Bcl2l2, Bcl2, Bcl2l1, Mcl1) -| mitochondria
35. Bcl2l11 -> mitochondria
36. MIR29A -| Pik3r1 (PMID 19079265)
37. (Birc2, Birc3) is linked to (Traf3, Traf1, Traf2)
38. (Birc2, Birc3) is linked to Casp
39. Bnip3l -> mitochondria
40. Bad -> mitochondria
41. Hrk -> mitochondria
42. (Chuk, Ikbkb, Ikbkg) -> (Nfkb1, Rela, Nfkbib, Nfkbie, Nfkbia)
43. (Nfkb1, Rela, Nfkbib, Nfkbie, Nfkbia) -> Degradation (Nfkbia, Nfkbib, Nfkbie)
44. (Nfkb1, Rela, Nfkbib, Nfkbie, Nfkbia) -> (Rela, Nfkb1)
45. Degradation (Nfkbia, Nfkbib, Nfkbie) is linked to p
46. Diablo [mitochondria] -| (Birc5, Xiap)
47. (Birc5, Xiap) -| Casp7
48. (Birc5, Xiap) -| Casp9
49. Casp9 -> Casp3
50. Casp9 -> Casp2
51. (MIR29B1, MIR29B2) -| Mcl1 (PMID 17404574)
52. CYCS [mitochondria] -> Apaf1
53. Apaf1 -> Casp9
54. Hells -| Apoptosis
55. Myc -> Bax
56. Myc -> Trp53
57. Myc -> CDKN2A
58. Bax -> mitochondria
59. Trp53 -> Bax
60. Trp53 -> (Pmaip1, BBC3, Bok)
61. (Pmaip1, BBC3, Bok) -> Mitochondrion [mitochondria]
62. CDKN2A -| Mdm2
63. Mdm2 -| Trp53 (PMID 17914240)
64. Dffa -| Dffb
65. Dffb -> DNA Fragmentation

Also drawn, without a connecting line: p53 Related (Trp73, Trp63); (Igf2, Igf1); Interferon regulatory factors (Irf1, Irf2, Irf6, Irf5, Irf3, Irf7, Irf4)

Genes and proteins (83): Mir29a, Pmaip1, Casp9, Mdm2, Bak1, Traf3, Irf1, Nfkb1, Fas, Birc2, Diablo, Akt1, Gzmc, Tnfrsf21, Bad, Nfkbia, Casp1, Ripk1, Irf2, Nfkbib, Lta, Casp4, Irf6, Casp3, Prf1, Tnfrsf1a, Igf1r, Rela, Chuk, Bax, Apaf1, Tnfrsf1b, Birc3, Bid, Tnfrsf25, Mapk10, Traf1, Ikbkb, Irf5, Dffa, Bbc3, Irf3, Casp2, Hrk, Trp73, Scaf11, Casp7, Myc, Tnf, Igf2, Cradd, Ikbkg, Bok, Traf2, Cflar, Bcl2l2, Pik3r1, Tradd, Birc5, Igf1, Tnfrsf10b, Jun, Bnip3l, Dffb, Bcl2, Irf7, Bcl2l1, Irf4, Nfkbie, Trp53, Map2k4, Cdkn2a, Casp8, Xiap, Fasl, Tnfsf10, Hells, Fadd, Mcl1, Casp6, Bcl2l11, Map3k1, Trp63

Diagram labels: Fas Ligand; IGF1R signaling pathway
Literature for components:
- Trp53: PMID 10618704
References:
- Lakin ND et al. (1999) Regulation of p53 in response to DNA damage. Oncogene. PMID 10618704
- Park SY et al. (2009) miR-29 miRNAs activate p53 by targeting p85 alpha and CDC42. Nat Struct Mol Biol. PMID 19079265
- Mott JL et al. (2007) mir-29 regulates Mcl-1 protein expression and apoptosis. Oncogene. PMID 17404574
- Bose I et al. (2007) The p53-MDM2 network: from oscillations to apoptosis. J Biosci. PMID 17914240